MBL2: innate immunity interactions
Curated in InnateDB. Organism: Homo sapiens.

LY96 interacts with MBL2 (physical association). solid phase assay, PMID 19840833; anti tag coimmunoprecipitation, PMID 19840833
MBL2 interacts with APCS (physical association). enzyme linked immunosorbent assay, PMID 21106539
MBL2 interacts with TLR4 (physical association). solid phase assay, PMID 19840833; coimmunoprecipitation, PMID 19840833
MBL2 physically interacts with TLR4 (physical interaction). far western blotting, PMID 21383675
PTX3 interacts with MBL2 (physical association). enzyme linked immunosorbent assay, PMID 21106539